Pathway figure: Chemerin/ChemerinR1 axis in different stages of inflammation
Paper: Chemerin/ChemerinR1 axis and inflammation-related diseases. Jun Li, et al. Front Mol Biosci. 2026 Apr 30;13(NA). PMC13171387, F3

Caption: Schematic diagram of Chemerin/ChemerinR1 axis in different stages of inflammation. In the initial stage of inflammation, pathological stimuli (e.g. oxidative stress, hyperlipidemia) impair EC function. Chemerin binding to ChemerinR1 on ECs reduces tight junction proteins (e.g. occludin, claudin) and promote inffammatory cells enter the subendothelial space. Chemerin-S157 released from activated ECs binds to ChemerinR1 on the monocyte/macrophages, and activates PI3K/Akt/MAPK pathways. In the progressing stage of inflammation, macrophages phagocytose ox-LDL to become foam cells. The foam cells secrete Chemerin and upregulate ChemerinR1, forming a cycle to recruit neutrophils, T lymphocytes, dendritic cells. Additionally, activated macrophages, neutrophils and T lymphocytes release TNF-α, IL-6, and MMPs via NF-κB pathway. These inflammatory cytokines and cells contribute to chronic inflammation. ECs, endothelial cells; ox-LDL, oxidized low density lipoprotein; MMPs, matrix metalloproteinases
